Kinase: INSR (insulin receptor)
Species: Cricetulus griseus
Database: PhosphoSitePlus kinase-substrate dataset
Notation: residue and position, then seven residues on each side, with modifiable residues in lower case

Substrates (1):
- Adrb2 (adrenoceptor beta 2): Y350 RRSSSKAyGNGySSN (in vitro, human kinase); Y354 SKAyGNGySSNSNGK (in vitro, human kinase); Y364 NSNGKTDyMGEASGC (in vivo and in vitro, human kinase); Y141 AITSPFKyQSLLTKN in 7tm_1 (in vitro, human kinase); Y132 CVIAVDRyIAITSPF in 7tm_1 (in vitro, human kinase)
